Methionine Metabolism in Escherichia coli W
Subsystem of iWFL_1372, a genome-scale metabolic model of Escherichia coli W. It holds 14 reactions and 13 genes.

1. S-adenosylhomocysteine nucleosidase, EC 3.2.2.9
   S-Adenosyl-L-homocysteine + H2O => Adenine + S-Ribosyl-L-homocysteine  (cytosol)
   Genes: mtn [ECW_m0156]

2. S-ribosylhomocysteine cleavage enzyme, EC 4.4.1.21
   S-Ribosyl-L-homocysteine => 4,5-dihydroxy-2,3-pentanedione + L-Homocysteine  (cytosol)
   Genes: luxS [ECW_m2885]

3. 4,5-dihydroxy-2,3-pentanedione cyclization (spontaneous)
   4,5-dihydroxy-2,3-pentanedione => (2R,4S)-2-methyl-2,4-dihydroxydihydrofuran-3-one  (cytosol)
   Genes: none (spontaneous)

4. (2R,4S)-2-methyl-2,3,3,4-tetrahydroxytetrahydrofuran synthesis (spontaneous)
   H2O + (2R,4S)-2-methyl-2,4-dihydroxydihydrofuran-3-one => (2R,4S)-2-methyl-2,3,3,4-tetrahydroxytetrahydrofuran  (cytosol)
   Genes: none (spontaneous)

5. 4,5-dihydroxy-2,3-pentanedione cyclization (spontaneous)
   4,5-dihydroxy-2,3-pentanedione => H2O + 4-hydroxy-5-methyl-3(2H)-furanone  (cytosol)
   Genes: none (spontaneous)

6. Methionine synthase, EC 2.1.1.13
   5-Methyltetrahydrofolate + L-Homocysteine => H+ + L-Methionine + 5,6,7,8-Tetrahydrofolate  (cytosol)
   Genes: metH [ECW_m4378] or metE [ECW_m4131]

7. Methionine oxidation (spontaneous)
   Hydrogen peroxide + L-Methionine => H2O + L-Methionine Sulfoxide  (cytosol)
   Genes: none (spontaneous)

8. L-methionine-S-oxide reductase, EC 1.8.4.14, 1.8.4.13
   L-Methionine Sulfoxide + Reduced thioredoxin => H2O + L-Methionine + Oxidized thioredoxin  (cytosol)
   Genes: (msrA [ECW_m4582] and trxC [ECW_m2811]) or (msrA [ECW_m4582] and trxA [ECW_m4079])

9. Methionine oxidation 2 (spontaneous)
   Hydrogen peroxide + L-Methionine => H2O + L-methionine-R-sulfoxide  (cytosol)
   Genes: none (spontaneous)

10. L-methionine-R-sulfoxide reductase, EC 1.8.4.14
   L-methionine-R-sulfoxide + Reduced thioredoxin => H2O + L-Methionine + Oxidized thioredoxin  (cytosol)
   Genes: (msrB [ECW_m1947] and trxC [ECW_m2811]) or (msrB [ECW_m1947] and trxA [ECW_m4079])

11. Methionine adenosyltransferase, EC 2.5.1.6
   ATP + H2O + L-Methionine => S-Adenosyl-L-methionine + Phosphate + Diphosphate  (cytosol)
   Genes: metK [ECW_m3200]

12. Homoserine O-succinyltransferase, EC 2.3.1.46
   L-Homoserine + Succinyl-CoA => CoA + O-Succinyl-L-homoserine  (cytosol)
   Genes: metA [ECW_m4372]

13. O-succinylhomoserine lyase (L-cysteine), EC 2.5.1.48
   L-Cysteine + O-Succinyl-L-homoserine => L-Cystathionine + H+ + Succinate  (cytosol)
   Genes: metB [ECW_m4296]

14. Cystathionine b-lyase, EC 4.4.1.8
   L-Cystathionine + H2O => L-Homocysteine + Ammonium + Pyruvate  (cytosol)
   Genes: malY [ECW_m1788] or metC [ECW_m3279]